Organism: Komagataella phaffii GS115
Source: YEASTRACT+
Targets: 7 genes: 0 with DNA binding evidence, 7 with expression evidence, 0 with both
Sign: positive means that the factor raises the gene's expression

RT-PCR - wt vs TF overexpression (indirect evidence; PMID 33725138). Strain P. pastoris CBS7435. Condition: Methanol. Genes regulated, sign not stated (7):
PAS_chr1-4_0338, PAS_chr2-1_0472, PAS_chr2-1_0853, PAS_chr2-1_0767, PAS_chr2-2_0355, PAS_chr3_0761, PAS_chr4_0191

RT-PCR WT vs TF deletion mutant (indirect evidence; PMID 33725138). Strain P. pastoris CBS7435. Condition: Ethanol as carbon source. Genes regulated, sign not stated (5):
PAS_chr2-1_0472, PAS_chr2-1_0853, PAS_chr2-1_0767, PAS_chr2-2_0355, PAS_chr3_0761

RT-PCR WT vs TF deletion mutant (indirect evidence; PMID 33725138). Strain P. pastoris CBS7435. Condition: Methanol. Genes regulated, sign not stated (2):
PAS_chr2-1_0853, PAS_chr2-1_0767

Regulon: PAS_chr4_0540 regulon
Systematic name: PAS_chr4_0540
Product: Zinc cluster transcriptional activator
